Reaction: S-adenosyl-L-homocysteine + H(+) + Co-precorrin-3 = S-adenosyl-L-methionine + Co-precorrin-2
Mass and charge balanced.
Compounds:
- S-adenosyl-L-homocysteine (MNXM1102167; chebi:57856), C14H20N6O5S, charge 0, SMILES NC1=NC=NC2=C1N=CN2[C@@H]1O[C@H](CSCC[C@H]([NH3+])C(=O)[O-])[C@@H](O)[C@H]1O
- H(+) (MNXM1; mnx:PROTON), H, charge 1, SMILES [H+]
- Co-precorrin-3 (MNXM741455; chebi:60060), C43H40CoN4O16, charge -8, SMILES CC1=C2[N+]3=C(C=C4N5C(=CC6=[N+]7C(=C(CCC(=O)[O-])C6CC(=O)[O-])CC6=C(CCC(=O)[O-])C(CC(=O)[O-])=C1N6[Co-2]573)[C@@H](CCC(=O)[O-])[C@]4(C)CC(=O)[O-])C(CCC(=O)[O-])C2(C)CC(=O)[O-]
- S-adenosyl-L-methionine (MNXM1363767; chebi:59789), C15H23N6O5S, charge 1, SMILES C[S+](CC[C@H]([NH3+])C(=O)[O-])C[C@H]1O[C@@H](N2C=NC3=C2N=CN=C3N)[C@H](O)[C@@H]1O
- Co-precorrin-2 (MNXM728344; chebi:60053), C42H38CoN4O16, charge -8, SMILES CC1(CC(=O)[O-])C2=CC3=C(CC(=O)[O-])C(CCC(=O)[O-])=C4CC5=C(CCC(=O)[O-])C(CC(=O)[O-])C6=[N+]5[Co-2]5(N7C(=C6)[C@@H](CCC(=O)[O-])[C@](C)(CC(=O)[O-])C7=CC(=[N+]25)C1CCC(=O)[O-])N34

The same reaction in each source database:
- Rhea: Co-precorrin-2 + S-adenosyl-L-methionine = Co-precorrin-3 + S-adenosyl-L-homocysteine + H(+)

Names: cobalt-factor II C(20)-methyltransferase
EC numbers: 2.1.1.151 (cobalt-factor II C(20)-methyltransferase)
Source identifiers: Rhea 17997
MetaNetX MNXR165919
